A microbial biotransformation rule
Aerobic Likelihood: Neutral
EAWAG-BBD Reaction(s):
- cis-5-Carboxymethyl-2-oxohex-3-ene-1,6-dioate ([O-]C(=O)CC(\C=C/C(=O)C([O-])=O)C([O-])=O) + H+ => cis-2-Oxohept-3-ene-1,7-dioate ([O-]C(=O)CC\C=C/C(=O)C([O-])=O) + CO2; catalysed by 5-oxopent-3-ene-1,2,5-tricarboxylate decarboxylase (EC 4.1.1.68); via [2-Hydroxyhepta-trans,trans-2,4-diene-1,7-dioate]; reference: Roper DI, Cooper RA. Eur J Biochem (1993) 217(2): 575-80.
- 3-Chloro-cis,cis-muconate ([O-]C(=O)\C=C/C(/Cl)=C\C([O-])=O) => 4-Methylenebut-2-en-4-olide (C=C1OC(=O)C=C1) + Cl- + CO2; catalysed by muconate cycloisomerase (EC 5.5.1.1); rule bt0206: 3-Halo-cis,cis-muconate derivative to cis-4-Carboxymethylenebut-2-en-4-olide derivative; reference: Helin S, Kahn PC, Guha BL, Mallows DG, Goldman A. J Mol Biol (1995) 254(5): 918-41.
- bis(4'-Chlorophenyl)acetate (DDA) ([O-]C(=O)C(c1ccc(Cl)cc1)c1ccc(Cl)cc1) + H+ => bis(4'-Chlorophenyl)methane (DDM) (Clc1ccc(Cc2ccc(Cl)cc2)cc1) + CO2; catalysed by DDA decarboxylase (EC 4.1.1.-); reference: Wedemeyer G. Appl Microbiol (1967) 15(3): 569-74.
- bis(4'-Chlorophenyl)acetate (DDA) ([O-]C(=O)C(c1ccc(Cl)cc1)c1ccc(Cl)cc1) => 4,4'-Dichlorobenzophenone (DBP) (Clc1ccc(cc1)C(=O)c1ccc(Cl)cc1); catalysed by no enzyme named; rule bt0242: secondary Aliphatic to secondary Alcohol; rule bt0002: secondary Alcohol to Ketone; reference: Matsumura, F., & Benezet, H. (1978). Microbial Degradation of Insecticides. In Ttill, I. R., & Wright, S. R. L., Pesticide Microbiology (p. 640). New York: Academic Press.
- 3,5-Dibromo-4-hydroxybenzoate (Oc1c(Br)cc(cc1Br)C([O-])=O) + H+ => 2,6-Dibromophenol (Oc1c(Br)cccc1Br) + CO2; catalysed by 3,5-dibromo-4-hydroxybenzoate decarboxylase (EC 4.1.1.-); reference: Verhagen FJ, Swarts HJ, Wijnberg JB, Field JA. Appl Environ Microbiol (1998) 64(9): 3225-31.
- 2,3-Dihydroxybenzoate (Oc1cccc(C([O-])=O)c1O) + H+ => Catechol (Oc1ccccc1O) + CO2; catalysed by o-pyrocatechuate decarboxylase (EC 4.1.1.46); reference: Kamath AV, Vaidyanathan CS. Appl Environ Microbiol (1990) 56(1): 275-80.
- 3,4-Dihydroxybenzoate (Oc1ccc(cc1O)C([O-])=O) + H+ => Catechol (Oc1ccccc1O) + CO2; catalysed by protocatechuate decarboxylase (EC 4.1.1.63); reference: Grant DJ, Patel JC. Antonie Van Leeuwenhoek (1969) 35(3): 325-43.
- 4,4-Dimethyl-3-oxopentanoate (CC(C)(C)C(=O)CC([O-])=O) + H+ => 3,3-Dimethyl-2-butanone (CC(=O)C(C)(C)C) + CO2; catalysed by 4,4-dimethyl-3-oxopentanoate decarboxylase (EC 4.1.1.-); reference: Solano-Serena F, Marchal R, Heiss S, Vandecasteele JP. J Appl Microbiol (2004) 97(3): 629-39.
- Dimethylmalonate (CC(C)(C([O-])=O)C([O-])=O) + H+ => Isobutyrate (CC(C)C([O-])=O) + CO2; catalysed by dimethylmalonate decarboxylase (EC 4.1.1.-); reference: Probian C, Wulfing A, Harder J. Appl Environ Microbiol (2003) 69(3): 1866-70.
- 2-Formyl-1-indanone (O=CC1Cc2ccccc2C1=O) + H2O => 1-Indanone (O=C1CCc2ccccc12) + 2H+ + 2e- + CO2; catalysed by no enzyme named; rule bt0003: Aldehyde to Carboxylate; reference: Casellas M, Grifoll M, Bayona JM, Solanas AM. Appl Environ Microbiol (1997) 63(3): 819-26.
- 1-Formyl-2-indanone (O=CC1C(=O)Cc2ccccc12) + H2O => 2-Indanone (O=C1Cc2ccccc2C1) + 2H+ + 2e- + CO2; catalysed by no enzyme named; rule bt0003: Aldehyde to Carboxylate; reference: Casellas M, Grifoll M, Bayona JM, Solanas AM. Appl Environ Microbiol (1997) 63(3): 819-26.
- Gallate (Oc1cc(cc(O)c1O)C([O-])=O) + H+ => Pyrogallol (Oc1cccc(O)c1O) + CO2; catalysed by gallate decarboxylase (EC 4.1.1.59); reference: Haddock JD, Ferry JG. J Bacteriol (1993) 175(3): 669-73.
- Glutaconyl-CoA (CC(C)(COP(O)(=O)OP(O)(=O)OC[C@H]1O[C@H]([C@H](O)[C@@H]1OP(O)(O)=O)n1cnc2c(N)ncnc12)[C@@H](O)C(=O)NCCC(=O)NCCSC(=O)\C=C\CC([O-])=O) => Crotonoyl-CoA (C\C=C\C(=O)SCCNC(=O)CCNC(=O)[C@H](O)C(C)(C)COP(O)(=O)OP(O)(=O)OC[C@H]1O[C@H]([C@H](O)[C@@H]1OP(O)(O)=O)n1cnc2c(N)ncnc12) + CO2; catalysed by glutaconyl-CoA decarboxylase (EC 4.1.1.70); reference: Beatrix B, Bendrat K, Rospert S, Buckel W. Arch Microbiol (1990) 154(4): 362-9.
- 2-Hydroxy-2-methyl-1,3-dicarbonate (CC(O)(C([O-])=O)C([O-])=O) + H+ => L-Lactate (CC(O)C([O-])=O) + CO2; catalysed by 2-hydroxy-2-methyl-1,3-dicarbonate decarboxylase (EC 4.1.1.-); reference: Steffan RJ, McClay K, Vainberg S, Condee CW, Zhang D. Appl Environ Microbiol (1997) 63(11): 4216-22.
- 3-Hydroxy-2-methylpyridine-4,5-dicarboxylate (Cc1ncc(C([O-])=O)c(C([O-])=O)c1O) => 3-Hydroxy-2-methylpyridine-5-carboxylate (Cc1ncc(cc1O)C([O-])=O) + CO2; catalysed by 3-hydroxy-2-methylpyridine-4,5-dicarboxylate 4-carboxylyase (EC 4.1.1.51); reference: Nelson MJ, Snell EE. J Biol Chem (1986) 261(32): 15115-20.
- 2-Hydroxyisobutyrate (CC(C)(O)C([O-])=O) + H+ => 2-Propanol (CC(C)O) + CO2; catalysed by 2-hydroxyisobutyrate decarboxylase (EC 4.1.1.-); reference: Steffan RJ, McClay K, Vainberg S, Condee CW, Zhang D. Appl Environ Microbiol (1997) 63(11): 4216-22.
- 2-Hydroxyisophthalic acid (Oc1c(cccc1C([O-])=O)C([O-])=O) => Salicylate (Oc1ccccc1C([O-])=O) + CO2; catalysed by 2-hydroxyisophthalate decarboxylase (EC 4.1.1.-); reference: Phale PS, Mahajan MC, Vaidyanathan CS. Arch Microbiol (1995) 163(1): 42-7.
- Malonate semialdehyde ([O-]C(=O)CC=O) + H+ => Acetaldehyde + CO2; catalysed by malonate semialdehyde decarboxylase (EC 4.1.1.-); reference: Poelarends GJ, Johnson WH Jr, Murzin AG, Whitman CP. J Biol Chem (2003) 278(49): 48674-83.
- Pyrrole-2-carboxylate ([O-]C(=O)c1ccc[nH]1) + H+ => Pyrrole (c1cc[nH]c1) + CO2; catalysed by pyrrole-2-carboxylate decarboxylase (EC 4.1.1.93); reference: Omura H, Wieser M, Nagasawa T. Eur J Biochem (1998) 253(2): 480-4.
- Pyruvate (CC(=O)C([O-])=O) + (2-Methylhexyl)malonyl-CoA (CCCCC(C)CC(C([O-])=O)C(=O)SCCNC(=O)CCNC(=O)C(O)C(C)(C)COP(O)(=O)OP(O)(=O)OCC1OC(C(O)C1OP(O)(O)=O)n1cnc2c(N)ncnc12) => 4-Methyloctanoyl-CoA (CCCCC(C)CCC(=O)SCCNC(=O)CCNC(=O)C(O)C(C)(C)COP(O)(=O)OP(O)(=O)OCC1OC(C(O)C1OP(O)(O)=O)n1cnc2c(N)ncnc12) + Oxaloacetate ([O-]C(=O)CC(=O)C([O-])=O); catalysed by methylmalonyl-CoA carboxyltransferase (EC 2.1.3.1); reference: Wilkes H, Rabus R, Fischer T, Armstroff A, Behrends A, Widdel F. Arch Microbiol (2002) 177(3): 235-43.
- Terephthalate ([O-]C(=O)c1ccc(cc1)C([O-])=O) + H2O => Benzoate ([O-]C(=O)c1ccccc1) + HCO3-; catalysed by terephthalate decarboxylase (EC 4.1.1.-); reference: Kleerebezem R, Hulshoff Pol LW, Lettinga G. Appl Environ Microbiol (1999) 65(3): 1161-7.
- 2,3,6-Trihydroxyisonicotinate (Oc1cc(C([O-])=O)c(O)c(O)n1) => 2,3,6-Trihydroxypyridine (Oc1ccc(O)c(O)n1) + CO2; catalysed by 2,3,6-trihydroxyisonicotinate decarboxylase (EC 4.1.1.-); reference: Gupta, R.C. & Shukla, O.P. (1979). Microbial transformation of isonicotinic acid hydrazide and isonicotinic acid by Sarcina sp. Journal of Biosciences, 1(2), 223-234.
- 2,4,4-Trimethyl-3-oxopentanoate (CC(C([O-])=O)C(=O)C(C)(C)C) + H+ => 2,2-Dimethyl-3-pentanone (CCC(=O)C(C)(C)C) + CO2; catalysed by 2,4,4-trimethyl-3-oxopentanoate decarboxylase (EC 4.1.1.-); reference: Solano-Serena F, Marchal R, Heiss S, Vandecasteele JP. J Appl Microbiol (2004) 97(3): 629-39.
- L-Valine (CC(C)[C@H]([NH3+])C([O-])=O) + H+ => Isobutylamine (CC(C)C[NH3+]) + CO2; catalysed by valine decarboxylase (EC 4.1.1.14); reference: Tao T, Alemany LB, Parry RJ. Org Lett (2003) 5(8): 1213-5.
Comments:
Will decarboxylate most 2-amino, 2-aryl, 2-tertiary carbon, 2-N-heterocyclic aromatic, 3-keto, 3-ene-5-keto, 3-hydroxy, and 3-aryl carboxylates. Handles most appropriate microbial IUBMB EC4.1.1.- decarboxylations, including alterative substrates. Will not act on substrates for beta-oxidation (bt0337), alpha-hydroxy acids.
Similarities:
bt0082: 2-Ketocarboxylate --> Carboxylate + CO2
bt0349: Aromatic dicarboxylate --> Aromatic carboxylate + CO2
Enzymes whose known reactions match this rule in silico (enviLink): 4-hydroxythreonine-4-phosphate dehydrogenase (EC 1.1.1.262); serine 3-dehydrogenase (NADP+) (EC 1.1.1.276); L-serine 3-dehydrogenase (NAD+) (EC 1.1.1.387); pheophorbidase (EC 3.1.1.82);  (EC 4.1.1.-); gamma-resorcylate decarboxylase (EC 4.1.1.103); L-tryptophan decarboxylase (EC 4.1.1.105); aspartate 1-decarboxylase (EC 4.1.1.11); oxaloacetate decarboxylase (EC 4.1.1.112); indoleacetate decarboxylase (EC 4.1.1.115); D-ornithine/D-lysine decarboxylase (EC 4.1.1.116); 2-[(L-alanin-3-ylcarbamoyl)methyl]-2-hydroxybutanedioate decarboxylase (EC 4.1.1.117); isophthalyl-CoA decarboxylase (EC 4.1.1.118); 3-oxoisoapionate decarboxylase (EC 4.1.1.120); 3-oxoisoapionate-4-phosphate decarboxylase (EC 4.1.1.121); valine decarboxylase (EC 4.1.1.14); glutamate decarboxylase (EC 4.1.1.15); hydroxyglutamate decarboxylase (EC 4.1.1.16); ornithine decarboxylase (EC 4.1.1.17); lysine decarboxylase (EC 4.1.1.18); arginine decarboxylase (EC 4.1.1.19); diaminopimelate decarboxylase (EC 4.1.1.20); phosphoribosylaminoimidazole carboxylase (EC 4.1.1.21); histidine decarboxylase (EC 4.1.1.22); orotidine-5'-phosphate decarboxylase (EC 4.1.1.23); aminobenzoate decarboxylase (EC 4.1.1.24); tyrosine decarboxylase (EC 4.1.1.25); aromatic-L-amino-acid decarboxylase (EC 4.1.1.28); sulfinoalanine decarboxylase (EC 4.1.1.29); pantothenoylcysteine decarboxylase (EC 4.1.1.30); phosphopantothenoylcysteine decarboxylase (EC 4.1.1.36); o-pyrocatechuate decarboxylase (EC 4.1.1.46); acetolactate decarboxylase (EC 4.1.1.5); adenosylmethionine decarboxylase (EC 4.1.1.50); 3-hydroxy-2-methylpyridine-4,5-dicarboxylate 4-decarboxylase (EC 4.1.1.51); 6-methylsalicylate decarboxylase (EC 4.1.1.52); phenylalanine decarboxylase (EC 4.1.1.53); 4,5-dihydroxyphthalate decarboxylase (EC 4.1.1.55); methionine decarboxylase (EC 4.1.1.57); orsellinate decarboxylase (EC 4.1.1.58); gallate decarboxylase (EC 4.1.1.59); 4-hydroxybenzoate decarboxylase (EC 4.1.1.61); gentisate decarboxylase (EC 4.1.1.62); protocatechuate decarboxylase (EC 4.1.1.63); uracil-5-carboxylate decarboxylase (EC 4.1.1.66); 5-oxopent-3-ene-1,2,5-tricarboxylate decarboxylase (EC 4.1.1.68); 3,4-dihydroxyphthalate decarboxylase (EC 4.1.1.69); benzoylformate decarboxylase (EC 4.1.1.7); threonine-phosphate decarboxylase (EC 4.1.1.81); diaminobutyrate decarboxylase (EC 4.1.1.86); biotin-independent malonate decarboxylase (EC 4.1.1.88); malonyl-CoA decarboxylase (EC 4.1.1.9); salicylate decarboxylase (EC 4.1.1.91); indole-3-carboxylate decarboxylase (EC 4.1.1.92); pyrrole-2-carboxylate decarboxylase (EC 4.1.1.93); ethylmalonyl-CoA decarboxylase (EC 4.1.1.94); carboxynorspermidine decarboxylase (EC 4.1.1.96); 4-hydroxy-3-polyprenylbenzoate decarboxylase (EC 4.1.1.98); glutaconyl-CoA decarboxylase (EC 7.2.4.5).

Rule bt0051: 2- or 3- substituted Carboxylate -> RH + CO2.